EC 4.3.3.5: 4'-demethylrebeccamycin synthase (BRENDA)
Reaction: 4'-O-demethylrebeccamycin + H2O = dichloro-arcyriaflavin A + beta-D-glucose
Class: Lyases > Carbon-nitrogen lyases > Amine-lyases
Synonyms: ngt, RebG
MetaCyc pathways: rebeccamycin biosynthesis

Protein in Lentzea aerocolonigenes: studied in [Zhang 2006]; strain ATCC 39243 [Onaka 2003]
Substrates and products in Lentzea aerocolonigenes: 3-bromo-indolo-[2,3-a]-carbazole + beta-D-glucose -> N-(beta-D-glucosyl)-3-bromo-indolo-[2,3-a]-carbazole + H2O (80.4% conversion rate; product: major product is N-glycosylated in position 12, minor product in position 13, ratio of products is 3:1) [Zhang 2006]; carbazole + beta-D-glucose -> N-(beta-D-glucosyl)-carbazole + H2O (poor substrate) [Zhang 2006]; indolo-[2,3-a]-carbazole + beta-D-glucose -> N-(beta-D-glucosyl)-indolo-[2,3-a]-carbazole + H2O (70.3% conversion rate) [Zhang 2006]; remarkable lack of RebG regioselectivity in the presence of asymmetric substrates [Zhang 2006]; staurosporine aglycone + beta-D-glucose -> N-(beta-D-glucosyl)-staurosporine aglycone + H2O (96.4% conversion rate; product: major product is N-glycosylated in position 12, minor product in position 13, ratio of products is 2:1) [Zhang 2006]; rebeccamycin aglycone + beta-D-glucose -> rebeccamycin + H2O [Onaka 2003]
Function in Lentzea aerocolonigenes: physiological function (enzyme is part of the biosynthetic gene cluster for synthesis of rebeccamycin in Lechevalieria aerocolonigenes ATCC 39243. Besides N-glycosyltransferase RebG, genes encode a monooxygenase RebC, methyltransferase RebM, transcriptional activator RebR, and halogenase RebH. A RebG gene disruption mutant produces the rebeccamycin aglycone but not rebeccamycin itself) [Onaka 2003]
Cloning in Lentzea aerocolonigenes: expression in Streptomyces lividans and Escherichia coli [Zhang 2006]
Purification in Lentzea aerocolonigenes: recombinant enzyme. from inclusion bodies [Zhang 2006]
Names used in Lentzea aerocolonigenes: RebG [Zhang 2006]

References:
[Zhang 2006] Zhang, C.; Albermann, C.; Fu, X.; Peters, N.R.; Chisholm, J.D.; Zhang, G.; Gilbert, E.J.; Wang, P.G.; van Vranken, D.L.; Thorson, J.S. RebG- and RebM-catalyzed indolocarbazole diversification (2006), Chembiochem, 7, 795-804.
[Onaka 2003] Onaka, H.; Taniguchi, S.; Igarashi, Y.; Furumai, T. Characterization of the biosynthetic gene cluster of rebeccamycin from Lechevalieria aerocolonigenes ATCC 39243 (2003), Biosci. Biotechnol. Biochem., 67, 127-138.